Reaction: (2E)-2-Hydroxypenta-2,4-dienoic acid <-> 2-Oxopent-3-enoate (SABIO-RK)

Pseudomonas putida: 2-hydroxymuconate tautomerase (EC 5.3.2.6), xylH (Q01468).
  - (2E)-2-Hydroxypenta-2,4-dienoic acid => 2-Oxopent-3-enoate; recombinant; pH 7.3, 24 °C; concentration(unknown compound) 4e-06 M, kcat/Km((2E)-2-Hydroxypenta-2,4-dienoic acid) 1800 ± 400 M^-1 s^-1, kcat 2.9 ± 0.4 s^-1, Km((2E)-2-Hydroxypenta-2,4-dienoic acid) 0.0016 ± 0.00025 M, concentration((2E)-2-Hydroxypenta-2,4-dienoic acid) 2e-05 to 0.0002 M